Network: Glucocorticoid receptor signaling pathway
KEGG network element N00924, Homo sapiens
Type: Reference

Definition:
GC -> NR3C1 == MED14 => (IGFBP1,IRF8)

Steps:
1. GC (Cortisol) activates NR3C1.
2. NR3C1 forms a complex with MED14.
3. MED14 induces expression of (IGFBP1,IRF8).

Metabolites:
Cortisol (C00735)

Genes:
NR3C1; nuclear receptor subfamily 3 group C member 1 (GeneID 2908)
MED14; mediator complex subunit 14 (GeneID 9282)
IGFBP1; insulin like growth factor binding protein 1 (GeneID 3484)
IRF8; interferon regulatory factor 8 (GeneID 3394)

Network maps:
CRH-ACTH-cortisol signaling (nt06310)

References:
Oakley RH and Cidlowski JA. The biology of the glucocorticoid receptor: new signaling mechanisms in health and disease. J Allergy Clin Immunol 132:1033-44 (2013) doi:10.1016/j.jaci.2013.09.007
Kadmiel M and Cidlowski JA. Glucocorticoid receptor signaling in health and disease. Trends Pharmacol Sci 34:518-30 (2013) doi:10.1016/j.tips.2013.07.003
Oakley RH and Cidlowski JA. Cellular processing of the glucocorticoid receptor gene and protein: new mechanisms for generating tissue-specific actions of glucocorticoids. J Biol Chem 286:3177-84 (2011) doi:10.1074/jbc.R110.179325
Chen W et al. Glucocorticoid receptor phosphorylation differentially affects target gene expression. Mol Endocrinol 22:1754-66 (2008) doi:10.1210/me.2007-0219
Chen W et al. MED14 and MED1 differentially regulate target-specific gene activation by the glucocorticoid receptor. Mol Endocrinol 20:560-72 (2006) doi:10.1210/me.2005-0318
